A compound

[Properties]
  Formula: C9H16N2O5
  Exact mass: 232.1059
  Mol weight: 232.23

[Reactions]
  ATP + L-Glutamate + (S)-2-Aminobutanoate <=> ADP + Orthophosphate + this compound (R10993, EC 6.3.2.2)
  ATP + this compound + Glycine <=> ADP + Orthophosphate + Ophthalmate (R10994, EC 6.3.2.3)

[Pathways]
  Cysteine and methionine metabolism (map00270)
  Metabolic pathways (map01100)

The compound described above: gamma-L-Glutamyl-L-2-aminobutyrate
KEGG compound C21015

[Cross-references]
  PubChem: 254741469
